Organism: Vibrio vulnificus (strain CMCP6)

Sub-pathway: pyridoxal 5'-phosphate from pyridoxal
Step 1 of 1: Pyridoxal kinase PdxY, gene pdxY (VV2_1237), UniProt Q8D4Q2, EC 2.7.1.35
  pyridoxal + ATP = pyridoxal 5'-phosphate + ADP + H(+) [RHEA:10224]
  Cofactors: Mg(2+)
  Function: Pyridoxal kinase involved in the salvage pathway of pyridoxal 5'-phosphate (PLP). Catalyzes the phosphorylation of pyridoxal to PLP.
  Evidence for the pathway: by sequence model

Sub-pathway: pyridoxal 5'-phosphate from pyridoxamine 5'-phosphate
Step 1 of 1: Pyridoxine/pyridoxamine 5'-phosphate oxidase, gene pdxH (VV2_1122), UniProt Q8D510, EC 1.4.3.5
  pyridoxamine 5'-phosphate + O2 + H2O = pyridoxal 5'-phosphate + H2O2 + NH4(+) [RHEA:15817]
  pyridoxine 5'-phosphate + O2 = pyridoxal 5'-phosphate + H2O2 [RHEA:15149]
  Cofactors: FMN
  Function: Catalyzes the oxidation of either pyridoxine 5'-phosphate (PNP) or pyridoxamine 5'-phosphate (PMP) into pyridoxal 5'-phosphate (PLP).
  Evidence for the pathway: by sequence model

Sub-pathway: pyridoxal 5'-phosphate from pyridoxine 5'-phosphate
Step 1 of 1: Pyridoxine/pyridoxamine 5'-phosphate oxidase, gene pdxH (VV2_1122), UniProt Q8D510, EC 1.4.3.5
  pyridoxamine 5'-phosphate + O2 + H2O = pyridoxal 5'-phosphate + H2O2 + NH4(+) [RHEA:15817]
  pyridoxine 5'-phosphate + O2 = pyridoxal 5'-phosphate + H2O2 [RHEA:15149]
  Cofactors: FMN
  Function: Catalyzes the oxidation of either pyridoxine 5'-phosphate (PNP) or pyridoxamine 5'-phosphate (PMP) into pyridoxal 5'-phosphate (PLP).
  Evidence for the pathway: by sequence model

Pathway: pyridoxal 5'-phosphate salvage (cofactor metabolism) in Vibrio vulnificus (strain CMCP6).
